microtubule-associated protein 10
KEGG ortholog K28211
Symbol: MAP10

Functional classification:
- KEGG Orthology (KO) > Brite Hierarchies > Protein families: signaling and cellular processes > Cytoskeleton proteins
- Cytoskeleton proteins > Eukaryotic cytoskeleton proteins > Microtubules > Tubulin-binding proteins > Microtubule-associated proteins (MAPs)

Genes in model organisms:
- Homo sapiens (human): MAP10
- Mus musculus (house mouse): Map10
- Rattus norvegicus (rat): Map10
- Danio rerio (zebrafish): map10

References:
- Fong KW et al. MTR120/KIAA1383, a novel microtubule-associated protein, promotes microtubule stability and ensures cytokinesis. J Cell Sci 126:825-37 (2013) PMID:23264731
